Relations of Homo sapiens LINC00463 in Comparative Toxicogenomics Database, through Pathway Commons

LINC00463 is affected by sodium arsenite [PMID 29301061].